Left side:
- 1-hexadecanoyl-sn-glycero-3-phospho-(1'-sn-glycerol) [1-hexadecanoyl-sn-glycero-3-phospho-(1'-sn-glycerol)(1−)]: CHEBI:75158; formula C22H44O9P, charge -1; SMILES CCCCCCCCCCCCCCCC(=O)OC[C@@H](O)COP(=O)([O-])OC[C@@H](O)CO
- octadecanoyl-CoA [stearoyl-CoA(4−)]: CHEBI:57394; formula C39H66N7O17P3S, charge -4; SMILES CCCCCCCCCCCCCCCCCC(=O)SCCNC(=O)CCNC(=O)[C@H](O)C(C)(C)COP(=O)([O-])OP(=O)([O-])OC[C@H]1O[C@@H](n2cnc3c(N)ncnc32)[C@H](O)[C@@H]1OP(=O)([O-])[O-]
Right side:
- 1-hexadecanoyl-2-octadecanoyl-sn-glycero-3-phospho-(1'-sn-glycerol) [1-hexadecanoyl-2-octadecanoyl-sn-glycero-3-phospho-(1'-sn-glycerol)(1−)]: CHEBI:72839; formula C40H78O10P, charge -1; SMILES CCCCCCCCCCCCCCCCCC(=O)O[C@H](COC(=O)CCCCCCCCCCCCCCC)COP(=O)([O-])OC[C@@H](O)CO
- CoA [coenzyme A(4−)]: CHEBI:57287; formula C21H32N7O16P3S, charge -4; SMILES CC(C)(COP(=O)([O-])OP(=O)([O-])OC[C@H]1O[C@@H](n2cnc3c(N)ncnc32)[C@H](O)[C@@H]1OP(=O)([O-])[O-])[C@@H](O)C(=O)NCCC(=O)NCCS
Reaction SMILES (left to right): CCCCCCCCCCCCCCCC(=O)OC[C@@H](O)COP(=O)([O-])OC[C@@H](O)CO.CCCCCCCCCCCCCCCCCC(=O)SCCNC(=O)CCNC(=O)[C@H](O)C(C)(C)COP(=O)([O-])OP(=O)([O-])OC[C@H]1O[C@@H](N2C=NC3=C2N=CN=C3N)[C@H](O)[C@@H]1OP(=O)([O-])[O-]>>CCCCCCCCCCCCCCCCCC(=O)O[C@H](COC(=O)CCCCCCCCCCCCCCC)COP(=O)([O-])OC[C@@H](O)CO.CC(C)(COP(=O)([O-])OP(=O)([O-])OC[C@H]1O[C@@H](N2C=NC3=C2N=CN=C3N)[C@H](O)[C@@H]1OP(=O)([O-])[O-])[C@@H](O)C(=O)NCCC(=O)NCCS
Status: approved, chemically balanced.

Enzymes curated in Swiss-Prot (6 proteins, 4 organisms):
- Homo sapiens (Human): LCLAT1, Lysocardiolipin acyltransferase 1 (Q6UWP7; physiological direction left-to-right; experimental; PMID:19075029); LPGAT1, Acyl-CoA:lysophosphatidylglycerol acyltransferase 1 (Q92604; physiological direction left-to-right; experimental; PMID:15485873)
- Danio rerio (Zebrafish) (Brachydanio rerio): lclat1, Lysocardiolipin acyltransferase 1 (Q6NYV8; physiological direction left-to-right; by similarity)
- Gallus gallus (Chicken): LCLAT1, Lysocardiolipin acyltransferase 1 (Q5F3X0; physiological direction left-to-right; by similarity)
- Mus musculus (Mouse): Lclat1, Lysocardiolipin acyltransferase 1 (Q3UN02; physiological direction left-to-right; by similarity); Lpgat1, Acyl-CoA:lysophosphatidylglycerol acyltransferase 1 (Q91YX5; physiological direction left-to-right; by similarity)

Literature: PMID:15485873

These participants make up RHEA:35887: 1-hexadecanoyl-sn-glycero-3-phospho-(1'-sn-glycerol) + octadecanoyl-CoA = 1-hexadecanoyl-2-octadecanoyl-sn-glycero-3-phospho-(1'-sn-glycerol) + CoA
Specific form of: 1-acyl-sn-glycero-3-phospho-(1'-sn-glycerol) + an acyl-CoA = a 1,2-diacyl-sn-glycero-3-phospho-(1'-sn-glycerol) + CoA (RHEA:33203)
